Complex: IL1RAP-IL1RL1-KIT complex
Species: Homo sapiens
Database: CORUM
Description: Kit and IL1RAP (IL-1RAcP) interact constitutively and IL1RL1 (IL-33R) joins this complex upon ligand binding. Association of IL1RL1 with KIT depends on cholesterol-rich membrane microdomains.
Functions: Toll signaling pathway
Cell line: HMC-1.1 cells
Purification: coimmunoprecipitation
Reference: PMID 20200353

Subunits (3):
- IL33R (interleukin 33 receptor): Interleukin-1 receptor-like 1
- IL1RAP (interleukin 1 receptor accessory protein): Interleukin-1 receptor accessory protein
- KIT (KIT proto-oncogene, receptor tyrosine kinase): Mast/stem cell growth factor receptor Kit
